V1-9: pathway-derived functional interactions
Reactome functional interaction network. Organism: Homo sapiens.

- V1-9 acts on [catalysis, same complex, shared input] VAV1, VAV2, VAV3.
- V1-9 acts on [catalysis] BTK, C2, C4A, C4B, GAB2, GRAP2, GRB2, ITK, LAT, LAT2, LCP2, PRKCQ, RAC1, SHC1, SOS1, TEC.
- V1-9 acts on and is acted on by [activation, catalysis, same complex, shared input] C1QA, C1QB, C1QC.
- V1-9 acts on and is acted on by [catalysis, same complex, shared input] CD247, CD3G, FCGR1A, FCGR2A, FCGR3A, IGHG1, IGHG2, IGHG3, IGHG4, IGHV, IGHV1-2, IGHV1-46, IGHV1-69, IGHV2-5, IGHV2-70, IGHV3-11, IGHV3-13, IGHV3-23, IGHV3-30, IGHV3-33, IGHV3-48, IGHV3-53, IGHV3-7, IGHV3-9, IGHV4-34, IGHV4-39, IGHV4-59, IGHV7-81, IGLC1, IGLC2, IGLC3, IGLC6, IGLC7, PLCG1, PLCG2, SYK.
- V1-9 acts on and is acted on by [catalysis, shared input] IGKC, IGKV1-12, IGKV1-16, IGKV1-17, IGKV1-33, IGKV1-39, IGKV1-5, IGKV1D-12, IGKV1D-16, IGKV2-29, IGKV2-30, IGKV2D-28, IGKV2D-30, IGKV2D-40, IGKV3-11, IGKV3-15, IGKV3-20, IGKV3D-20, IGKV4-1, IGKV5-2, IGLV, IGLV1-40, IGLV1-44, IGLV1-47, IGLV1-51, IGLV2-11, IGLV2-14, IGLV2-23, IGLV2-8, IGLV3-1, IGLV3-19, IGLV3-21, IGLV3-25, IGLV3-27, IGLV6-57, IGLV7-43, V1-11, V1-13, V1-16, V1-20, V1-3, V1-5, V1-7, V2-11, V2-15, V2-17, V2-19, V2-8, V3-2, V3-3, V3-4, V4-1, V4-2, V4-6, V5-1, V5-4, V5-6.
- V1-9 is acted on by [activation] CRP.
- V1-9 is acted on by [catalysis, same complex] LYN.
- V1-9 is acted on by [catalysis] FGR, FYN, HCK, SRC, YES1.
- V1-9 is functionally linked, without direction, to [same complex, shared input] CRK, DOCK1, ELMO1, ELMO2, FCAMR, FCER1A, FCER1G, FCGR2B, MS4A2, PIK3CA, PIK3CB, PIK3R1, PIK3R2, SERPING1.
- V1-9 is functionally linked, without direction, to [same complex] AMBP, C1R, C1S, IGHA1, IGHA2, IGHE, JCHAIN.
- V1-9 is functionally linked, without direction, to [shared input] ACTR2, ACTR3, ARPC1A, ARPC1B, ARPC2, ARPC3, ARPC4, ARPC5, MYH2, MYO1C.